Fcer1a: innate immunity interactions
Curated in InnateDB. Organism: Mus musculus.

Elf1 physically associates with Fcer1a promoter (physical association; Fcer1a DNA). chromatin immunoprecipitation assay, mast cell, bone marrow, PMID 18629488
Elf1 transcriptionally up-regulate Fcer1a (transcriptional regulation; Fcer1a DNA). chromatin immunoprecipitation assay, mononuclear cell, bone marrow, PMID 18629488
Fcer1g physically associates with Fcer1a (physical association; Fcer1a DNA). anti bait coimmunoprecipitation, b-lyphoma cell line, PMID 16627486
Sfpi1 physically associates with Fcer1a promoter (physical association; Fcer1a DNA). chromatin immunoprecipitation assay, mast cell, bone marrow, PMID 18629488
Sfpi1 transcriptionally up-regulate Fcer1a (physical association; Fcer1a DNA). chromatin immunoprecipitation assay, mononuclear cell, bone marrow, PMID 18629488